Caption: The BGC for asperterpenoids (A) and its biosynthetic pathway (B).
Paper: Research Progress on Fungal Sesterterpenoids Biosynthesis. Ping Zhang, et al. J Fungi (Basel). 2022 Oct;8(10):1080. PMC9605422, F8
Pathway figure: Research Progress on Fungal Sesterterpenoids Biosynthesis
